MNXR169624: reaction in the MetaNetX namespace

Reaction: (10,17)-dihydroperoxy-(7Z,11Z,13Z,15E,19Z)-docosapentaenoate = (7Z,10Z,13Z,16Z,19Z)-docosapentaenoate + 2 O2
Mass and charge balanced.
Compounds:
- (10,17)-dihydroperoxy-(7Z,11Z,13Z,15E,19Z)-docosapentaenoate (MNXM163009; chebi:133950), C22H33O6, charge -1, SMILES CC/C=C\CC(/C=C/C=C\C=C/C(C/C=C\CCCCCC(=O)[O-])OO)OO
- (7Z,10Z,13Z,16Z,19Z)-docosapentaenoate (MNXM726718; chebi:77224), C22H33O2, charge -1, SMILES CC/C=C\C/C=C\C/C=C\C/C=C\C/C=C\CCCCCC(=O)[O-]
- O2 (MNXM735438; chebi:15379), O2, charge 0, SMILES O=O

The same reaction in each source database:
- Rhea 51144: (7Z,10Z,13Z,16Z,19Z)-docosapentaenoate + 2 O2 = (10,17)-dihydroperoxy-(7Z,11Z,13Z,15E,19Z)-docosapentaenoate
